Pathway figure: Insights into Mycobacterium tuberculosis pathogenesis from analysis of genetic diversity and evolution
Paper: Understanding Mycobacterium tuberculosis through its genomic diversity and evolution. Mollie I. Sweeney, et al. PLoS Pathog. 2025 Feb;21(2). PMC11870338, F1
Candidate Homo sapiens genes, from OCR of the figure and alias matching: ACTA1, ACTA2, ACTB, ACTC1, ACTG1, ACTG2, ACTR3, APOBEC3A, ACTR2, ANGPTL2, AICDA

Caption: Bacterial functional variants that have emerged from whole genome sequencing of diverse strains include genetic variation that influences resistance to antibiotics (for example, altered dependence of the glcB gene in sensitivity to a drug targeting the malate synthesis pathway) or the cell biology of infected macrophages. Deletions in bacterial fadb4 from lineage 2 and 4 strains in the UK were associated with alterations in lipid droplet formation. Variants in secreted mycobacterial effectors that interact with host cells have also emerged, including in the gene encoding the secreted ESX-5 WXG protein EsxW, with one variant associated with increased transmission in Vietnam. At the major ESX-5 locus, esxM encodes a premature stop codon in virtually all lineage 2, 3, and 4 strains. In contrast, secretion of the full-length ancestral version – present in lineage 1 – leads to alterations in the actin cytoskeleton of infected macrophages, increases in the velocity and rates of migration of infected cells, and increased extrapulmonary dissemination. Similarly, a structural variant called TbD1 comprising deletion of mmpS6/mmpL6 is implicated in increased bacterial survival during oxidative stress and hypoxia in lineages 2, 3, and 4. These variations and their combinations may contribute to differences in rates of extrapulmonary dissemination and transmission between and within lineages
